# cggR regulon

Organism: Bacillus subtilis 168
Source: CoryneRegNet 7

Targets (1):
Operon starting at BSU_33950
  - cggR (BSU_33950), transcriptional regulator of gapA: site CTATGACGGGACGTTTTTTGTCATAGCGGGACATATAATGTCCAGC, experimental (DBTBS), PMID 11011148, 12622823

Regulator gene: BSU_33950, transcriptional regulator of gapA
